APOC1
Organism: Homo sapiens
Identifier: P02654
Protein name: Apolipoprotein C-I

Regulation collected from pathway and interaction resources:
- Binding partners, no direction known: APOA1 [HINT, Lit-BM-17; PMID 11991719, 15174051]; APOA2 [HPRD, SPIKE; PMID 6789904, 16189514]; APOC1 [HINT, HPRD; PMID 30559175, 6789904]

Intercellular roles and location: extracellular, intracellular, secreted